# Lysosomal Acid Lipase Deficiency (Wolman Disease) (SMP0000319, PW000099)

Organism: Homo sapiens
Category: Metabolite Pathway / Disease

## Steps
1. 2 Acetyl-CoA <=> Acetoacetyl-CoA + Coenzyme A; catalyst: Acetyl-CoA acetyltransferase, cytosolic (ACAT2); EC 2.3.1.9; in Cytoplasm
2. Water + Acetoacetyl-CoA + Acetyl-CoA => 3-Hydroxy-3-methylglutaryl-CoA + Coenzyme A; in Cytoplasm
3. 3-Hydroxy-3-methylglutaryl-CoA + NADPH => NADP + Mevalonic acid + Coenzyme A; catalyst: 3-hydroxy-3-methylglutaryl-coenzyme A reductase (HMGCR); EC 1.1.1.34; in Endoplasmic Reticulum
4. Adenosine triphosphate + Mevalonic acid => Mevalonic acid-5P + Adenosine diphosphate; catalyst: Mevalonate kinase (MVK); EC 2.7.1.36; in Cytoplasm
5. Adenosine triphosphate + Mevalonic acid-5P => (S)-5-Diphosphomevalonic acid + Adenosine diphosphate; catalyst: Phosphomevalonate kinase (PMVK); EC 2.7.4.2; in Peroxisome
6. Adenosine triphosphate + (S)-5-Diphosphomevalonic acid => Carbon dioxide + Isopentenyl pyrophosphate + Adenosine diphosphate + Phosphate; catalyst: Diphosphomevalonate decarboxylase (MVD); EC 4.1.1.33; in Cytoplasm
7. Isopentenyl pyrophosphate <=> Dimethylallylpyrophosphate; catalyst: Isopentenyl-diphosphate Delta-isomerase 1 (IDI1); EC 5.3.3.2; in Peroxisome
8. Dimethylallylpyrophosphate + Isopentenyl pyrophosphate => Geranyl-PP + Pyrophosphate; catalyst: Farnesyl pyrophosphate synthase (FDPS), Geranylgeranyl pyrophosphate synthase (GGPS1); in Cytoplasm
9. Isopentenyl pyrophosphate + Geranyl-PP => Farnesyl pyrophosphate + Pyrophosphate; catalyst: Geranylgeranyl pyrophosphate synthase (GGPS1), Farnesyl pyrophosphate synthase (FDPS); in Cytoplasm
10. 2 Farnesyl pyrophosphate + NADPH => Squalene + 2 Pyrophosphate + NADP; catalyst: Squalene synthase (FDFT1); EC 2.5.1.21; in Endoplasmic Reticulum Membrane
11. Oxygen + Squalene + NADPH => Water + (S)-2,3-Epoxysqualene + NADP; catalyst: Squalene monooxygenase (SQLE); EC 1.14.13.132; in Endoplasmic Reticulum Membrane
12. (S)-2,3-Epoxysqualene => Lanosterol; catalyst: Lanosterol synthase (LSS); EC 5.4.99.7; in Cytoplasm
13. Lanosterol + NADPH <=> 24,25-Dihydrolanosterol + NADP; catalyst: Delta(24)-sterol reductase (DHCR24); EC 1.3.1.72; in Endoplasmic Reticulum Membrane
14. Lanosterol + 3 Oxygen + 3 NADPH => 4 Water + Formic acid + 4,4-Dimethylcholesta-8,14,24-trienol + 3 NADP; catalyst: Lanosterol 14-alpha demethylase (CYP51A1); EC 1.14.13.70; in Endoplasmic Reticulum Membrane
15. NADPH + 4,4-Dimethylcholesta-8,14,24-trienol => 4,4-Dimethyl-5a-cholesta-8,24-dien-3-b-ol + NADP; catalyst: Delta(14)-sterol reductase (TM7SF2); EC 1.3.1.70; in Endoplasmic Reticulum Membrane
16. 4,4-Dimethyl-5a-cholesta-8,24-dien-3-b-ol + 3 Oxygen + 3 NADPH => 4 Water + 4a-Methylzymosterol-4-carboxylic acid + 3 NADP; catalyst: Methylsterol monooxygenase 1 (MSMO1); EC 1.14.13.72; in Endoplasmic Reticulum Membrane
17. 4a-Methylzymosterol-4-carboxylic acid + NADP => Carbon dioxide + NADPH + 3-Keto-4-methylzymosterol; catalyst: Sterol-4-alpha-carboxylate 3-dehydrogenase, decarboxylating (NSDHL); EC 1.1.1.170; in Endoplasmic Reticulum Membrane
18. NADPH + 3-Keto-4-methylzymosterol => 4a-Methylzymosterol + NADP; catalyst: 3-keto-steroid reductase (HSD17B7); in Endoplasmic Reticulum Membrane
19. 4a-Methylzymosterol => Zymosterol intermediate 2; spontaneous; in Cytoplasm
20. Zymosterol intermediate 2 + NADPH => 5a-Cholest-8-en-3b-ol + NADP; catalyst: Delta(24)-sterol reductase (DHCR24); EC 1.3.1.72; in Endoplasmic Reticulum Membrane
21. Zymosterol intermediate 2 => 5a-Cholesta-7,24-dien-3b-ol; catalyst: 3-beta-hydroxysteroid-Delta(8),Delta(7)-isomerase (EBP); EC 5.3.3.5; in Endoplasmic Reticulum Membrane
22. 5a-Cholesta-7,24-dien-3b-ol + NADPH <=> Lathosterol + NADP; catalyst: Delta(24)-sterol reductase (DHCR24); EC 1.3.1.72; in Endoplasmic Reticulum Membrane
23. Oxygen + Lathosterol + NADPH <=> 2 Water + 7-Dehydrocholesterol + NADP; catalyst: Lathosterol oxidase (SC5D); EC 1.14.21.6; in Endoplasmic Reticulum Membrane
24. 7-Dehydrocholesterol => Vitamin D3; spontaneous; in Cytoplasm
25. 7-Dehydrocholesterol => 8-Dehydrocholesterol; spontaneous; in Cytoplasm
26. NADPH + 7-Dehydrocholesterol => Cholesterol + NADP; catalyst: 3-beta-hydroxysteroid-Delta(8),Delta(7)-isomerase (EBP); EC 5.3.3.5; in Endoplasmic Reticulum Membrane
27. Cholesterol + Fatty acid => Water + Cholesterol Ester; catalyst: Sterol O-acyltransferase 1 (SOAT1) in Peroxisome, Lysosomal acid lipase/cholesteryl ester hydrolase (LIPA); EC 3.1.1.13; in Lysosome
28. Lathosterol => 5a-Cholest-8-en-3b-ol; catalyst: 3-beta-hydroxysteroid-Delta(8),Delta(7)-isomerase (EBP); EC 5.3.3.5; in Endoplasmic Reticulum Membrane
29. 5a-Cholesta-7,24-dien-3b-ol => 7-Dehydrodesmosterol; in Cytoplasm
30. 7-Dehydrodesmosterol + NADPH <=> 7-Dehydrocholesterol + NADP; catalyst: Delta(24)-sterol reductase (DHCR24); EC 1.3.1.72; in Endoplasmic Reticulum Membrane
31. 7-Dehydrodesmosterol => Desmosterol; in Cytoplasm
32. Desmosterol + NADPH <=> Cholesterol + NADP; catalyst: Delta(24)-sterol reductase (DHCR24); EC 1.3.1.72; in Endoplasmic Reticulum Membrane
33. 4,4-Dimethyl-5a-cholesta-8,24-dien-3-b-ol + NADPH => 4,4-Dimethyl-5a-cholesta-8-en-3b-ol + NADP; catalyst: Delta(24)-sterol reductase (DHCR24); EC 1.3.1.72; in Endoplasmic Reticulum Membrane

## Linked pathways
Butyrate Metabolism (SMP0000073) via Acetoacetyl-CoA; Valine, Leucine, and Isoleucine Degradation (SMP0000032) via Acetyl-CoA; Bile Acid Biosynthesis (SMP0000035) via Cholesterol; Fatty Acid Metabolism (SMP0000051) via Acetyl-CoA; Tryptophan Metabolism (SMP0000063) via Acetyl-CoA; Pyruvate Metabolism (SMP0000060) via Acetoacetyl-CoA, Acetyl-CoA; Steroidogenesis (SMP0000130) via Cholesterol

## Proteins
Squalene monooxygenase (SQLE, Q14534); Lysosomal acid lipase/cholesteryl ester hydrolase (LIPA, P38571); Sterol O-acyltransferase 1 (SOAT1, P35610); Acetyl-CoA acetyltransferase, cytosolic (ACAT2, Q9BWD1); Lanosterol 14-alpha demethylase (CYP51A1, Q16850); Sterol-4-alpha-carboxylate 3-dehydrogenase, decarboxylating (NSDHL, Q15738); Squalene synthase (FDFT1, P37268); Methylsterol monooxygenase 1 (MSMO1, Q15800); Delta(14)-sterol reductase (TM7SF2, O76062); Lathosterol oxidase (SC5D, O75845); Lanosterol synthase (LSS, P48449); 3-keto-steroid reductase (HSD17B7, P56937); Farnesyl pyrophosphate synthase (FDPS, P14324); Geranylgeranyl pyrophosphate synthase (GGPS1, O95749); Mevalonate kinase (MVK, Q03426); Isopentenyl-diphosphate Delta-isomerase 1 (IDI1, Q13907); 3-beta-hydroxysteroid-Delta(8),Delta(7)-isomerase (EBP, Q15125); Delta(24)-sterol reductase (DHCR24, Q15392); Phosphomevalonate kinase (PMVK, Q15126); Diphosphomevalonate decarboxylase (MVD, P53602); 3-hydroxy-3-methylglutaryl-coenzyme A reductase (HMGCR, P04035)

## Metabolites
(S)-2,3-Epoxysqualene; (S)-5-Diphosphomevalonic acid; 24,25-Dihydrolanosterol; 3-Hydroxy-3-methylglutaryl-CoA; 3-Keto-4-methylzymosterol; 4,4-Dimethyl-5a-cholesta-8,24-dien-3-b-ol; 4,4-Dimethyl-5a-cholesta-8-en-3b-ol; 4,4-Dimethylcholesta-8,14,24-trienol; 4a-Methylzymosterol; 4a-Methylzymosterol-4-carboxylic acid; 5a-Cholest-8-en-3b-ol; 5a-Cholesta-7,24-dien-3b-ol; 7-Dehydrocholesterol; 7-Dehydrodesmosterol; 8-Dehydrocholesterol; Acetoacetyl-CoA; Acetyl-CoA; Adenosine diphosphate; Adenosine triphosphate; Carbon dioxide; Cholesterol; Cholesterol Ester; Coenzyme A; Desmosterol; Dimethylallylpyrophosphate; Farnesyl pyrophosphate; Fatty acid; Formic acid; Geranyl-PP; Isopentenyl pyrophosphate; Lanosterol; Lathosterol; Mevalonic acid; Mevalonic acid-5P; NADP; NADPH; Oxygen; Phosphate; Pyrophosphate; Squalene; Vitamin D3; Water; Zymosterol intermediate 2

## Summary
Lysosomal Acid Lipase Deficiency, also known as Wolman disease, is predictably enough the result of a specific defect in lysosomal acid lipase. The defect results from a mutation on the 10th chromosome to the LIPA gene. Of interest is that the nature of the particular defect to the LIPA gene can result in two major, and distinct disorders. The first and more severe is the infantile-onset Wolman disease, whereas the other less severe disorder is late-onset cholesteryl ester storage diseas, also known as CESD. These two disorders are the product of mutations to different regions of the LIPA gene. Wolman disease is characterized by increased transaminases in serum, and increased cholesteryl esters and triglycerides in various tissues. Symptoms include anemia, diarrhea, failure to thrive, enlarged liver, malabsorption, steatorrhea and abdominal pain.

## References
PMID 8146180, PMID 8020990, PMID 216225, PMID 8956047, PMID 27809430, PMID 12602122, PMID 7911016, PMID 14702039, PMID 14574404